Organism: Bradyrhizobium diazoefficiens (strain JCM 10833 / BCRC 13528 / IAM 13628 / NBRC 14792 / USDA 110)

Sub-pathway: protein N(6)-(lipoyl)lysine from octanoyl-[acyl-carrier-protein]
Step 1 of 2: Octanoyltransferase, gene lipB (blr5257), UniProt Q89JM6, EC 2.3.1.181
  octanoyl-[ACP] + L-lysyl-[protein] = N(6)-octanoyl-L-lysyl-[protein] + holo-[ACP] + H(+) [RHEA:17665]
  Location: Cytoplasm
  Evidence for the pathway: by sequence model
Step 2 of 2: Lipoyl synthase 1, gene lipA1 (blr4477), UniProt Q89LR6, EC 2.8.1.8
  [[Fe-S] cluster scaffold protein carrying a second [4Fe-4S](2+) cluster] + N(6)-octanoyl-L-lysyl-[protein] + 2 oxidized [2Fe-2S]-[ferredoxin] + 2 S-adenosyl-L-methionine + 4 H(+) = [[Fe-S] cluster scaffold protein] + N(6)-[(R)-dihydrolipoyl]-L-lysyl-[protein] + 4 Fe(3+) + 2 hydrogen sulfide + 2 5'-deoxyadenosine + 2 L-methionine + 2 reduced [2Fe-2S]-[ferredoxin] [RHEA:16585]
  Cofactors: [4Fe-4S] cluster
  Location: Cytoplasm
  Function: Catalyzes the radical-mediated insertion of two sulfur atoms into the C-6 and C-8 positions of the octanoyl moiety bound to the lipoyl domains of lipoate-dependent enzymes, thereby converting the octanoylated domains into lipoylated derivatives.
  Evidence for the pathway: by sequence model
Step 2 of 2: Lipoyl synthase 2, gene lipA2 (bll3717), UniProt Q89NW6, EC 2.8.1.8
  [[Fe-S] cluster scaffold protein carrying a second [4Fe-4S](2+) cluster] + N(6)-octanoyl-L-lysyl-[protein] + 2 oxidized [2Fe-2S]-[ferredoxin] + 2 S-adenosyl-L-methionine + 4 H(+) = [[Fe-S] cluster scaffold protein] + N(6)-[(R)-dihydrolipoyl]-L-lysyl-[protein] + 4 Fe(3+) + 2 hydrogen sulfide + 2 5'-deoxyadenosine + 2 L-methionine + 2 reduced [2Fe-2S]-[ferredoxin] [RHEA:16585]
  Cofactors: [4Fe-4S] cluster
  Location: Cytoplasm
  Evidence for the pathway: by sequence model

Pathway: protein lipoylation via endogenous pathway (protein modification) in Bradyrhizobium diazoefficiens (strain JCM 10833 / BCRC 13528 / IAM 13628 / NBRC 14792 / USDA 110).
